microRNA: mmu-miR-300-3p
Species: Mus musculus
Database: miRTarBase
Content: experimentally tested microRNA to target interactions; genes are those of the organism named

Weak evidence from HITS-CLIP, PMID 21258322 (4):
- Ccdc127 (coiled-coil domain containing 127)
- Mef2a (myocyte enhancer factor 2A)
- Pnma2 (paraneoplastic antigen MA2)
- Rab9b (RAB9B, member RAS oncogene family)

Weak evidence from HITS-CLIP, PMID 23142080 (1):
Zfp354a

Weak evidence from HITS-CLIP, PMID 25083871 (1):
Mbnl2
